FadP - Burkholderia
Burkholderia, RegPrecise 3

Biological process: Fatty acid degradation
Regulator family: TetR
Regulator type: Transcription factor
Genomes: Burkholderia mallei ATCC 23344 (12 genes); Burkholderia xenovorans LB400 (24 genes); Burkholderia vietnamiensis G4 (19 genes); Burkholderia pseudomallei K96243 (19 genes); Burkholderia cepacia AMMD (16 genes); Burkholderia phymatum STM815 (20 genes); Burkholderia sp. 383 (22 genes); Burkholderia glumae BGR1 (19 genes)
Most common sites: TAGAACGATCGTGCTA, TAGTACGGCCGTTCGA, TAGCACGACCATTCGA, TAGAACGACCGTTCGC, TTGAACGACCGTTCTT, TAGCACGGTCGTTCAA

Regulated gene orthologs, most conserved first:
- fadP (Predicted transcriptional regulator for fatty acid degradation FadP, TetR family): 8 of 8 genomes (BMA0196, Bxe_A4039, Bcep1808_2828, BPSL0647, Bamb_2773, Bphy_0384, Bcep18194_A6049, bglu_1g30730)
- fadB (Enoyl-CoA hydratase (EC 4.2.1.17) / Delta(3)-cis-delta(2)-trans-enoyl-CoA isomerase (EC 5.3.3.8) / 3-hydroxyacyl-CoA dehydrogenase (EC 1.1.1.35) / 3-hydroxybutyryl-CoA epimerase (EC 5.1.2.3)): 8 of 8 genomes (BMA1438, Bxe_A2274, Bcep1808_1838, BPSL1424, Bamb_1894, Bphy_1028, Bcep18194_A5207, bglu_1g13710)
- fadA (3-ketoacyl-CoA thiolase (EC 2.3.1.16)): 8 of 8 genomes (BMA1436, Bxe_A2273, Bcep1808_1836, BPSL1426, Bamb_1892, Bphy_1030, Bcep18194_A5205, bglu_1g13730)
- etfB (Electron transfer flavoprotein, beta subunit): 8 of 8 genomes (BMA0411, Bxe_A0998, Bcep1808_0983, BPSL2500, Bamb_0938, Bphy_0762, Bcep18194_A4175, bglu_1g08950)
- etfA (Electron transfer flavoprotein, alpha subunit): 8 of 8 genomes (BMA0410, Bxe_A0999, Bcep1808_0984, BPSL2499, Bamb_0939, Bphy_0763, Bcep18194_A4176, bglu_1g08960)
- etfD (Electron transfer flavoprotein-ubiquinone oxidoreductase (EC 1.5.5.1)): 8 of 8 genomes (BMA1116, Bxe_A1362, Bcep1808_1426, BPSL1961, Bamb_1346, Bphy_1567, Bcep18194_A4606, bglu_1g21610)
- acdH (Acyl-CoA dehydrogenase (EC 1.3.99.3)): 7 of 8 genomes (BMA0197, Bxe_A4038, Bcep1808_2827, BPSL0648, Bphy_0385, Bcep18194_A6048, bglu_1g30720)
- acdB (Enoyl-CoA hydratase (EC 4.2.1.17) / 3,2-trans-enoyl-CoA isomerase (EC 5.3.3.8) / 3-hydroxyacyl-CoA dehydrogenase (EC 1.1.1.35)): 7 of 8 genomes (BMA0198, Bxe_A4037, Bcep1808_2826, BPSL0649, Bphy_0386, Bcep18194_A6047, bglu_1g30710)
- acdA (3-ketoacyl-CoA thiolase (EC 2.3.1.16) @ Acetyl-CoA acetyltransferase (EC 2.3.1.9)): 7 of 8 genomes (BMA0199, Bxe_A4036, Bcep1808_2825, BPSL0650, Bphy_0387, Bcep18194_A6046, bglu_1g30700)
- echH (Enoyl-CoA hydratase (EC 4.2.1.17)): 7 of 8 genomes (BMA0200, Bxe_A4035, Bcep1808_2824, BPSL0651, Bphy_0388, Bcep18194_A6045, bglu_1g30690)
- pncA (Nicotinamidase (EC 3.5.1.19)): 7 of 8 genomes (BMA1437, Bcep1808_1837, BPSL1425, Bamb_1893, Bphy_1029, Bcep18194_A5206, bglu_1g13720)
- fadD1 (Long-chain-fatty-acid--CoA ligase (EC 6.2.1.3)): 7 of 8 genomes (Bxe_A0474, Bcep1808_0523, BPSL3037, Bamb_0451, Bphy_2685, Bcep18194_A3633, bglu_1g04510)
- nppD (2-nitropropane dioxygenase NPD): 7 of 8 genomes (Bxe_A4276, Bcep1808_3054, BPSL0328, Bamb_3013, Bphy_0157, Bcep18194_A6315, bglu_1g32630)
- acdQ (Acyl-CoA dehydrogenase domain protein): 7 of 8 genomes (Bxe_A3192, Bcep1808_2317, BPSL1228, Bamb_2270, Bphy_1992, Bcep18194_A5560, bglu_1g25770)
- acdP (acyl-CoA dehydrogenase domain-containing protein): 7 of 8 genomes (Bxe_A3191, Bcep1808_2316, BPSL1229, Bamb_2269, Bphy_1991, Bcep18194_A5559, bglu_1g25760)
- maoC (Putative (R)-specific enoyl-CoA hydratase, MaoC- like): 7 of 8 genomes (Bxe_A3190, Bcep1808_2315, BPSL1230, Bamb_2268, Bphy_1990, Bcep18194_A5558, bglu_1g25750)
- echI (MaoC domain protein dehydratase): 7 of 8 genomes (Bxe_A3189, Bcep1808_2314, BPSL1231, Bamb_2267, Bphy_1989, Bcep18194_A5557, bglu_1g25740)
- fadD2 (Long-chain-fatty-acid--CoA ligase (EC 6.2.1.3)): 5 of 8 genomes (Bxe_A0751, Bcep1808_2651, Bamb_2606, Bphy_0524, Bcep18194_A5890)
- acdH2 (Acyl-CoA dehydrogenase (EC 1.3.99.3)): 5 of 8 genomes (Bxe_A1000, BPSL2498, Bphy_0764, Bcep18194_A4177, bglu_1g08970)
- paaH1 (3-hydroxybutyryl-CoA dehydrogenase, phenylacetic acid degradation): 1 of 8 genomes (Bxe_A3184)
- paaG4 (Enoyl-CoA hydratase (EC 4.2.1.17)): 1 of 8 genomes (Bxe_A3185)
- acdH4 (Acyl-CoA dehydrogenase domain protein): 1 of 8 genomes (Bxe_A3188)
- acdH3 (Acyl-CoA dehydrogenase (EC 1.3.99.-)): 1 of 8 genomes (Bcep18194_A4473)
